Lias, lipoic acid synthetase (Mus musculus)

Lipid-related gene in the LIPID MAPS Proteome Database (LMP002785). Gene ID 79464. UniProt Q99M04.

Synonyms: 2900022L22Rik; 4933425M12Rik; 7a5ex; C77512; mLip1
Alternate names: lipoyl synthase, mitochondrial; LS; lip-syn; lipoate synthase; lipoic acid synthase
Map Location: 5 5 C3.3
EC Number: 2.8.1.8
Catalytic Activity: Protein N(6)-(octanoyl)lysine + 2 sulfur- (sulfur carrier) + 2 S-adenosyl-L-methionine = protein N(6)- (lipoyl)lysine + 2 (sulfur carrier) + 2 L-methionine + 2 5'- deoxyadenosine.
Cofactor: Name=[4Fe-4S] cluster; Xref=ChEBI:CHEBI:49883; Evidence={ECO:0000255 HAMAP-Rule:MF_03123}; Note=Binds 2 [4Fe-4S] clusters per subunit. One cluster is coordinated with 3 cysteines and an exchangeable S-adenosyl-L- methionine. {ECO:0000255 HAMAP-Rule:MF_03123};
Function: Catalyzes the radical-mediated insertion of two sulfur atoms into the C-6 and C-8 positions of the octanoyl moiety bound to the lipoyl domains of lipoate-dependent enzymes, thereby converting the octanoylated domains into lipoylated derivatives. {ECO:0000305}.
Pathway: Protein modification; protein lipoylation via endogenous pathway; protein N(6)-(lipoyl)lysine from octanoyl-[acyl-carrier- protein]: step 2/2. {ECO:0000255 HAMAP-Rule:MF_03123}.
Similarity: Belongs to the radical SAM superfamily. Lipoyl synthase family. {ECO:0000255 HAMAP-Rule:MF_03123}.
Subcellular Location: Mitochondrion {ECO:0000255 HAMAP- Rule:MF_03123, ECO:0000269 PubMed:11389890}.
Tissue Specificity: Expressed predominantly in heart, testis, and liver. {ECO:0000269 PubMed:11389890}.
KEGG pathways: Lipoic acid metabolism; Metabolic pathways
BioCyc pathways: lipoate biosynthesis and incorporation I; lipoate biosynthesis and incorporation II
GO function: 4 iron, 4 sulfur cluster binding (IEA); lipoate synthase activity (IGI); metal ion binding (IEA)
GO process: inflammatory response (IMP); lipoate biosynthetic process (IGI); neural tube closure (IMP); protein lipoylation (IEA); response to lipopolysaccharide (IMP); response to oxidative stress (IMP)
GO component: mitochondrion (IDA)
Domains: Aldolase-type TIM barrel; Elongator protein 3/MiaB/NifB; Lipoyl synthase; Radical SAM